immune response enabled by cgasa Drer, cgasb Dre and stamp1 Dre
GO-CAM causal activity model. Organism: Danio rerio.
Gene products: ZDB-GENE-210308-1, cgasa, sting1

Activities:
1. activity of cgasa [mutant phenotype: PMID 32285982]
   is causally upstream of or within innate immune response [mutant phenotype: PMID 32285982]

2. activity of ZDB-GENE-210308-1 [mutant phenotype: PMID 32285982]
   is causally upstream of or within innate immune response [mutant phenotype: PMID 32285982]

3. activity of sting1 [mutant phenotype: PMID 32285982]
   is causally upstream of or within innate immune response [mutant phenotype: PMID 32285982]